# CDK-activating kinase assembly factor MAT1
KEGG ortholog K10842
Symbol: MNAT1

Pathways
- Basal transcription factors (map03022)
- Nucleotide excision repair (map03420)

Functional classification
- KEGG Orthology (KO) > Brite Hierarchies > Protein families: genetic information processing > Transcription machinery
- KEGG Orthology (KO) > Brite Hierarchies > Protein families: genetic information processing > DNA repair and recombination proteins
- Transcription machinery > Eukaryotic type > RNA polymerase II system > Basal transcription factors > TFIIH
- DNA repair and recombination proteins > Eukaryotic type > SSBR (single strand breaks repair) > NER (nucleotide excision repair) > TFIIH complex

Genes in model organisms
- Homo sapiens (human): MNAT1
- Mus musculus (house mouse): Mnat1
- Drosophila melanogaster (fruit fly): Mat1
- Caenorhabditis elegans (nematode): mnat-1
- Saccharomyces cerevisiae (budding yeast): TFB3
- Arabidopsis thaliana (thale cress): AT4G30820
- Rattus norvegicus (rat): Mnat1
- Danio rerio (zebrafish): mnat1
- Schizosaccharomyces pombe (fission yeast): pmh1
- Oryza sativa japonica (Japanese rice): 4340268, 4350497

References
- He Q et al. Retinoid-modulated MAT1 ubiquitination and CAK activity. FASEB J 18:1734-6 (2004) doi:10.1096/fj.04-2182fje
- Feaver WJ et al. Genes for Tfb2, Tfb3, and Tfb4 subunits of yeast transcription/repair factor IIH. Homology to human cyclin-dependent kinase activating kinase and IIH subunits. J Biol Chem 272:19319-27 (1997) PMID:9235928
- Tirode F et al. Reconstitution of the transcription factor TFIIH: assignment of functions for the three enzymatic subunits, XPB, XPD, and cdk7. Mol Cell 3:87-95 (1999) doi:10.1016/S1097-2765(00)80177-X
